Reaction: NADH + 2-Hydroxy-5-methylquinone + 2 H(+) = 2,4,5-Trihydroxytoluene + NAD(+)
Mass and charge balanced.
Compounds:
- NADH (MNXM10; chebi:57945), C21H27N7O14P2, charge -2, SMILES NC(=O)C1=CN([C@@H]2O[C@H](COP(=O)([O-])OP(=O)([O-])OC[C@H]3O[C@@H](N4C=NC5=C4N=CN=C5N)[C@H](O)[C@@H]3O)[C@@H](O)[C@H]2O)C=CC1
- 2-Hydroxy-5-methylquinone (MNXM1370745; seedM:cpd19582), C7H5O3, charge -1, SMILES CC1=CC(=O)C(=O)[CH-]C1=O
- H(+) (MNXM1; mnx:PROTON), H, charge 1, SMILES [H+]
- 2,4,5-Trihydroxytoluene (MNXM6675; chebi:81668), C7H8O3, charge 0, SMILES CC1=C(O)C=C(O)C(O)=C1
- NAD(+) (MNXM8; chebi:57540), C21H26N7O14P2, charge -1, SMILES NC(=O)C1=CC=C[N+]([C@@H]2O[C@H](COP(=O)([O-])OP(=O)([O-])OC[C@H]3O[C@@H](N4C=NC5=C4N=CN=C5N)[C@H](O)[C@@H]3O)[C@@H](O)[C@H]2O)=C1

The same reaction in each source database:
- ModelSEED: NADH + 2 H+ + 2-Hydroxy-5-methylquinone = NAD + 2,4,5-Trihydroxytoluene

Names: R09236
EC numbers: 1.1.1.-
Source identifiers: ModelSEED rxn16098
MetaNetX MNXR196239
